Regulated entity: PIAS4
Type: protein
Organism: Homo sapiens
Identifier: Q8N2W9
Protein name: E3 SUMO-protein ligase PIAS4

Curated causal relations that act on it:
1. PRKCZ (Protein kinase C zeta type) destabilizes PIAS4 by phosphorylation at Ser18 (MVMSFRVsDLQMLLG).
  Evidence (PMID 27162139): In this study, we discovered a new protein isoform encoded by KIAA0317, termed fibrosis-inducing E3 ligase 1 (FIEL1), which potently stimulates the TGFbeta signaling pathway through the site-specific ubiquitination of PIAS4.FIEL1 targets PIAS4 using a double locking mechanism that is facilitated by the kinases PKCzeta and GSK3beta. Specifically, PKCzeta phosphorylation of PIAS4 and GSK3beta phosphorylation of FIEL1 are both essential for the degradation of PIAS4. These experiments suggested that PKCzeta is an authentic regulator of PIAS4 protein stability; Q21 and phosphorylated S18 of PIAS4 are both required for FIEL1 interaction.
2. AREL1 (Apoptosis-resistant E3 ubiquitin protein ligase 1) destabilizes PIAS4 by ubiquitination; target modified by phosphorylation:Ser18;Thr783.
  Evidence (PMID 27162139): In this study, we discovered a new protein isoform encoded by KIAA0317, termed fibrosis-inducing E3 ligase 1 (FIEL1), which potently stimulates the TGFβ signaling pathway through the site-specific ubiquitination of PIAS4.FIEL1 targets PIAS4 using a double locking mechanism that is facilitated by the kinases PKCζ and GSK3β. Specifically, PKCζ phosphorylation of PIAS4 and GSK3β phosphorylation of FIEL1 are both essential for the degradation of PIAS4.